drl (ZFIN:ZDB-GENE-991213-3)
GO-CAM causal activity model. Organism: Danio rerio.

Annotated activities:
- drl has DNA binding [PMID 10433904]
- drl acts causally upstream of or within gastrulation with mouth forming second [PMID 10433904]
- drl has zinc ion binding [PMID 10433904]